# Crp - Shewanellaceae (part 2 of 3)

Organism: Shewanellaceae
Source: RegPrecise 3
Regulator type: Transcription factor
Regulation mode: repressor (activator)
Genomes: Shewanella sp MR-4 (346 genes); Shewanella sp MR-7 (345 genes); Shewanella sp ANA-3 (335 genes); Shewanella oneidensis MR-1 (286 genes); Shewanella piezotolerans WP3 (262 genes); Shewanella denitrificans OS217 (111 genes); Shewanella frigidimarina NCIMB 400 (233 genes); Shewanella putrefaciens CN-32 (317 genes); Shewanella loihica PV-4 (235 genes); Shewanella baltica OS155 (291 genes); Shewanella amazonensis SB2B (234 genes); Shewanella sp W3-18-1 (316 genes); Shewanella woodyi ATCC 51908 (241 genes); Shewanella pealeana ATCC 700345 (294 genes); Shewanella sediminis HAW-EB3 (281 genes); Shewanella halifaxensis HAW-EB4 (310 genes)
Most common sites: AAGTTAGAATCAGATCACACTT, AAGTGTGATCTGATTCTAACTT, TTACATGATACGCTTCACAATG, CAGCGTGATTGCGATCGCATTT, AAATATTACCCCGATCACATTA, AAATGTGATGTAGCCCAAAAAG

Regulated gene orthologs, most conserved first:
- cydD (Transport ATP-binding protein CydD): 14 of 16 genomes (Shewmr4_3127, Shewmr7_0840, Shewana3_0812, SO3780, Sfri_3213, Sputcn32_3106, Shew_0613, Sbal_3463, Sama_2679, Sputw3181_0838, Swoo_0710, Spea_3494, Ssed_3849, Shal_3589)
- cydC (Transport ATP-binding protein CydC): 14 of 16 genomes (Shewmr4_3126, Shewmr7_0841, Shewana3_0813, SO3779, Sfri_3212, Sputcn32_3105, Shew_0614, Sbal_3462, Sama_2678, Sputw3181_0839, Swoo_0711, Spea_3493, Ssed_3848, Shal_3588)
- nrfB (Cytochrome c-type protein NrfB precursor): 14 of 16 genomes (Shewmr4_3764, Shewmr7_3837, Shewana3_3962, swp_4117, Sfri_0615, Sputcn32_0313, Shew_3156, Sbal_0181, Sama_2902, Sputw3181_3895, Swoo_0240, Spea_3967, Ssed_0241, Shal_0301)
- nrfC (4Fe-4S ferredoxin iron-sulfur binding domain-containing protein): 14 of 16 genomes (Shewmr4_3763, Shewmr7_3836, Shewana3_3961, swp_4116, Sfri_0614, Sputcn32_0314, Shew_3157, Sbal_0182, Sama_2903, Sputw3181_3894, Swoo_0241, Spea_3966, Ssed_0242, Shal_0302)
- fdrC2 (Fumarate reductase cytochrome b subunit): 14 of 16 genomes (Shewmr4_0403, Shewmr7_3622, Shewana3_0402, SO0397, swp_0429, Sputcn32_3440, Shew_0333, Sbal_3936, Sama_3221, Sputw3181_0499, Swoo_0508, Spea_0393, Ssed_4115, Shal_3898)
- ydhD (Probable monothiol glutaredoxin ydhD): 14 of 16 genomes (Shewmr4_1573, Shewmr7_1648, Shewana3_1640, SO2880, swp_2753, Sden_1640, Sfri_1748, Sputcn32_1688, Shew_1835, Sbal_1783, Sama_1919, Sputw3181_2337, Spea_1964, Shal_2335)
- SO4503 (formate dehydrogenase chain D (EC 1.2.1.2)): 14 of 16 genomes (Shewmr4_3714, Shewmr7_3785, Shewana3_3910, swp_5036, Sfri_0051, Sputcn32_0343, Shew_0053, Sbal_4130, Sama_3619, Sputw3181_3865, Swoo_4819, Spea_4143, Ssed_4427, Shal_0099)
- SO2753 (prolyl endopeptidase (EC 3.4.21.26)): 14 of 16 genomes (Shewmr4_2373, Shewmr7_2445, Shewana3_2536, SO2753, swp_1825, Sputcn32_1602, Shew_1522, Sbal_1741, Sama_2091, Sputw3181_2420, Swoo_2736, Spea_2569, Ssed_1852, Shal_1686)
- SO3895 (HesA/MoeB/ThiF family protein related to EC-YgdL): 14 of 16 genomes (Shewmr4_3226, Shewmr7_0763, Shewana3_0735, swp_4512, Sfri_0504, Sputcn32_0780, Shew_3251, Sbal_3568, Sama_0546, Sputw3181_3395, Swoo_4150, Spea_0591, Ssed_4007, Shal_0678)
- mdh (malate dehydrogenase (EC 1.1.1.37)): 14 of 16 genomes (Shewmr4_3339, Shewmr7_0614, Shewana3_3509, SO0770, swp_4100, Sfri_3173, Sputcn32_3219, Shew_0867, Sbal_0609, Sama_0672, Sputw3181_0722, Swoo_1002, Ssed_0952, Shal_0903)
- napA (periplasmic nitrate reductase precursor (EC 1.7.99.4)): 13 of 16 genomes (Shewmr4_0704, Shewmr7_3318, Shewana3_3430, SO0848, Sfri_0553, Sputcn32_3148, Shew_3206, Sbal_3511, Sputw3181_0795, Swoo_4110, Spea_0623, Ssed_3957, Shal_0715)
- napB (nitrate reductase cytochrome c550-type subunit): 13 of 16 genomes (Shewmr4_0701, Shewmr7_3321, Shewana3_3433, SO0845, Sfri_0552, Sputcn32_3151, Shew_3209, Sbal_3512, Sputw3181_0792, Swoo_4111, Spea_0620, Ssed_3960, Shal_0712)
- pckA (phosphoenolpyruvate carboxykinase [ATP] (EC 4.1.1.49)): 13 of 16 genomes (Shewmr4_0152, Shewmr7_0147, Shewana3_0147, SO0162, swp_0182, Sputcn32_3571, Shew_3623, Sama_0165, Sputw3181_3708, Swoo_4740, Spea_0140, Ssed_4362, Shal_4178)
- SO3774 (proline dehydrogenase (EC 1.5.99.8) (Proline oxidase) / delta-1-pyrroline-5-carboxylate dehydrogenase (EC 1.5.1.12)): 13 of 16 genomes (Shewmr4_3122, Shewmr7_0850, Shewana3_0819, SO3774, swp_0809, Sfri_0568, Sputcn32_3099, Shew_0615, Sbal_3458, Sputw3181_0845, Swoo_0714, Spea_3490, Ssed_3846)
- nrfA (cytochrome c552 precursor (EC 1.7.2.2)): 13 of 16 genomes (Shewmr4_0659, Shewmr7_3363, Shewana3_0658, SO3980, swp_3958, Sputcn32_0685, Shew_0844, Sbal_0794, Sputw3181_3486, Swoo_0972, Spea_0831, Ssed_0931, Shal_0886)
- SO3681 (universal stress protein family): 13 of 16 genomes (Shewmr4_0874, Shewmr7_3148, SO3681, swp_1055, Sfri_0938, Sputcn32_2980, Sbal_3330, Sama_2853, Sputw3181_0967, Swoo_4060, Spea_3355, Ssed_3714, Shal_3427)
- ilvC (Ketol-acid reductoisomerase (EC 1.1.1.86)): 13 of 16 genomes (Shewmr4_0361, Shewmr7_3665, Shewana3_0355, SO4349, swp_0358, Sfri_0421, Sputcn32_3615, Shew_0288, Sbal_4032, Sama_3282, Sputw3181_3755, Swoo_0441, Ssed_4166)
- cdd (cytidine deaminase (EC 3.5.4.5)): 13 of 16 genomes (Shewmr4_2411, Shewmr7_2481, Shewana3_2573, SO2791, swp_3037, Sfri_1637, Sputcn32_1568, Sbal_1694, Sama_1974, Sputw3181_2531, Swoo_2048, Ssed_2618, Shal_1783)
- putP (proline/sodium symporter PutP (TC 2.A.21.2.1) @ propionate/sodium symporter): 13 of 16 genomes (Shewmr4_1398, Shewmr7_1463, Shewana3_1451, swp_3151, Sfri_2686, Sputcn32_2469, Sbal_2770, Sama_2177, Sputw3181_1539, Swoo_3036, Spea_2608, Ssed_1619, Shal_2680)
- sel1 (Sel1 domain protein repeat-containing protein precursor): 13 of 16 genomes (Shewmr4_0619, Shewmr7_3411, Shewana3_0618, SO0625, swp_0756, Sfri_3291, Sputcn32_0653, Shew_0586, Sbal_0579, Sama_3003, Sputw3181_3521, Swoo_0663, Ssed_3872)
- hyaA (Quinone-reactive Ni/Fe-hydrogenase small chain precursor (EC 1.12.5.1)): 13 of 16 genomes (Shewmr4_1822, Shewmr7_2155, Shewana3_1880, SO2099, Sfri_2103, Sputcn32_2088, Shew_1765, Sbal_1889, Sama_1679, Sputw3181_1924, Spea_2033, Ssed_1908, Shal_2261)
- hyaB (Quinone-reactive Ni/Fe-hydrogenase large chain (EC 1.12.5.1)): 13 of 16 genomes (Shewmr4_1821, Shewmr7_2156, Shewana3_1879, SO2098, Sfri_2104, Sputcn32_2089, Shew_1764, Sbal_1888, Sama_1678, Sputw3181_1923, Spea_2032, Ssed_1907, Shal_2262)
- hydC (Ni,Fe-hydrogenase I cytochrome b subunit): 13 of 16 genomes (Shewmr4_1820, Shewmr7_2157, Shewana3_1878, SO2097, Sfri_2105, Sputcn32_2090, Shew_1763, Sbal_1887, Sama_1677, Sputw3181_1922, Spea_2031, Ssed_1906, Shal_2263)
- hyaD (Hydrogenase maturation protease (EC 3.4.24.-)): 13 of 16 genomes (Shewmr4_1819, Shewmr7_2158, Shewana3_1877, SO2096, Sfri_2106, Sputcn32_2091, Shew_1762, Sbal_1886, Sama_1676, Sputw3181_1921, Spea_2030, Ssed_1905, Shal_2264)
- hyaE (NiFe hydrogenase assembly chaperone, HyaE): 13 of 16 genomes (Shewmr4_1818, Shewmr7_2159, Shewana3_1876, SO2095, Sfri_2107, Sputcn32_2092, Shew_1761, Sbal_1885, Sama_1675, Sputw3181_1920, Spea_2029, Ssed_1904, Shal_2265)
- hyaF (NiFe hydrogenase assembly protein, HypF): 13 of 16 genomes (Shewmr4_1817, Shewmr7_2160, Shewana3_1875, SO2094, Sfri_2108, Sputcn32_2093, Shew_1760, Sbal_1884, Sama_1674, Sputw3181_1919, Spea_2028, Ssed_1903, Shal_2266)
- SO1326 (COG1242: Predicted Fe-S oxidoreductase): 13 of 16 genomes (Shewmr4_2870, Shewmr7_2952, Shewana3_3048, SO1326, swp_3802, Sfri_2950, Sputcn32_1137, Shew_1033, Sbal_1179, Sputw3181_3027, Swoo_1222, Spea_1014, Shal_1062)
- hutC (histidine utilization repressor): 13 of 16 genomes (Shewmr4_0098, Shewmr7_0093, Shewana3_0099, SO0096, swp_0132, Sputcn32_0078, Shew_3758, Sbal_4253, Sputw3181_3999, Swoo_4839, Spea_4170, Ssed_4448, Shal_0072)
- hutU (urocanate hydratase (EC 4.2.1.49)): 13 of 16 genomes (Shewmr4_0099, Shewmr7_0094, Shewana3_0100, SO0097, swp_0133, Sputcn32_0079, Shew_3757, Sbal_4252, Sputw3181_3998, Swoo_4838, Spea_4169, Ssed_4447, Shal_0073)
- hutH (histidine ammonia-lyase (EC 4.3.1.3)): 13 of 16 genomes (Shewmr4_0100, Shewmr7_0095, Shewana3_0101, SO0098, swp_0134, Sputcn32_0080, Shew_3756, Sbal_4251, Sputw3181_3997, Swoo_4837, Spea_4168, Ssed_4446, Shal_0074)
- frdC1 (Fumarate reductase cytochrome b subunit): 13 of 16 genomes (Shewmr4_0402, Shewmr7_3623, Shewana3_0401, SO0396, swp_0428, Sfri_0456, Sputcn32_3441, Sbal_3937, Sama_3222, Sputw3181_0498, Swoo_0507, Spea_0392, Ssed_4114)
- mtrF (surface localized decaheme cytochrome c lipoprotein, MtrF): 13 of 16 genomes (Shewmr4_2508, Shewmr7_2680, Shewana3_2787, SO1780, swp_3274, Sputcn32_1380, Shew_2521, Sbal_1591, Sama_1211, Sputw3181_2721, Spea_2694, Ssed_1528, Shal_2780)
- mtrC (surface localized decaheme cytochrome c lipoprotein, MtrC): 13 of 16 genomes (Shewmr4_2510, Shewmr7_2578, Shewana3_2676, SO1778, Sfri_2637, Sputcn32_1478, Shew_2525, Sbal_1589, Sama_1208, Sputw3181_2623, Swoo_3125, Ssed_1525, Shal_2784)
- mtrA (periplasmic decaheme cytochrome c, MtrA): 13 of 16 genomes (Shewmr4_2511, Shewmr7_2579, Shewana3_2677, SO1777, Sfri_2638, Sputcn32_1477, Shew_2526, Sbal_1588, Sama_1207, Sputw3181_2624, Swoo_3126, Ssed_1524, Shal_2785)
- mtrB (outer membrane protein, MtrB): 13 of 16 genomes (Shewmr4_2512, Shewmr7_2580, Shewana3_2678, SO1776, Sfri_2639, Sputcn32_1476, Shew_2527, Sbal_1587, Sama_1206, Sputw3181_2625, Swoo_3127, Ssed_1523, Shal_2786)
- SO4502 (conserved domain protein): 13 of 16 genomes (Shewmr4_3713, Shewmr7_3784, Shewana3_3909, swp_5037, Sputcn32_0344, Shew_0052, Sbal_4129, Sama_3620, Sputw3181_3864, Swoo_4820, Spea_4144, Ssed_4428, Shal_0098)
- SO0939 (split-soret diheme cytochrome c): 13 of 16 genomes (Shewmr4_0782, Shewmr7_3241, Shewana3_3344, SO0939, Sfri_3633, Sputcn32_0879, Shew_0759, Sama_2750, Sputw3181_3294, Swoo_0884, Spea_3437, Ssed_0882, Shal_3518)
- lipB (Octanoate-[acyl-carrier-protein]-protein-N-octanoyltransferase): 13 of 16 genomes (Shewmr4_0985, Shewmr7_1050, Shewana3_0989, SO1162, swp_3928, Sputcn32_2875, Shew_2941, Sbal_3281, Sputw3181_1028, Swoo_3714, Spea_3155, Ssed_3491, Shal_3240)
- lipA (Lipoate synthase): 13 of 16 genomes (Shewmr4_0984, Shewmr7_1049, Shewana3_0988, SO1161, swp_3930, Sputcn32_2876, Shew_2942, Sbal_3282, Sputw3181_1027, Swoo_3715, Spea_3156, Ssed_3492, Shal_3241)
- ompW (outer membrane protein W precursor): 13 of 16 genomes (Shewana3_2775, SO1673, swp_3395, Sden_2589, Sfri_1334, Sputcn32_1392, Sbal_1490, Sama_1371, Sputw3181_2709, Swoo_3207, Spea_2787, Ssed_1469, Shal_2887)
- SO0439 (hypothetical protein): 12 of 16 genomes (Shewmr4_0442, Shewmr7_3587, Shewana3_0438, SO0439, Sfri_0491, Sputcn32_3403, Sbal_0417, Sputw3181_0540, Swoo_0294, Spea_0430, Ssed_3193, Shal_0486)
- cadC (transcriptional regulator-related protein): 12 of 16 genomes (Shewmr4_0783, Shewmr7_3240, Shewana3_3347, SO0936, swp_4010, Sfri_3632, Shew_0760, Sbal_0833, Swoo_0885, Spea_3438, Ssed_0883, Shal_3519)
- napD (periplasmic nitrate reductase component NapD): 12 of 16 genomes (Shewmr4_0705, Shewmr7_3317, Shewana3_3429, SO0849, Sputcn32_3147, Shew_3205, Sbal_3510, Sputw3181_0796, Swoo_4109, Spea_0624, Ssed_3956, Shal_0716)
- SO0141 (sensory box/GGDEF family protein): 12 of 16 genomes (Shewmr4_0134, Shewmr7_0128, Shewana3_0133, SO0141, swp_0168, Sputcn32_0133, Shew_0041, Sbal_4220, Sama_0142, Sputw3181_3939, Swoo_4765, Ssed_4373)
- SO4118 (NADP-dependent malic enzyme (EC 1.1.1.40)): 12 of 16 genomes (Shewmr4_3492, Shewmr7_0460, Shewana3_3669, SO4118, swp_0481, Sden_3353, Sfri_3757, Sputcn32_0554, Sputw3181_3618, Swoo_4423, Spea_3774, Shal_3859)
- argR (arginine pathway regulatory protein ArgR, repressor of arg regulon): 12 of 16 genomes (Shewmr4_3340, Shewmr7_0613, Shewana3_3510, SO0769, swp_4101, Sputcn32_3220, Shew_0866, Sbal_0608, Sama_0671, Sputw3181_0721, Swoo_1001, Ssed_0951)
- Swoo_2741 (Alkyl hydroperoxide reductase subunit C-like protein): 12 of 16 genomes (Shewmr4_2376, Shewmr7_2448, Shewana3_2541, swp_1821, Sden_2091, Sputcn32_1599, Shew_1516, Sbal_1738, Sama_2094, Sputw3181_2423, Ssed_1848, Shal_1683)
- apbE (thiamin biosynthesis lipoprotein ApbE): 12 of 16 genomes (Shewmr4_1826, Shewmr7_2151, Shewana3_1884, SO1418, swp_2515, Sputcn32_2084, Shew_1971, Sbal_1893, Sputw3181_1928, Spea_2090, Ssed_2280, Shal_2063)
- purE (phosphoribosylaminoimidazole carboxylase catalytic subunit (EC 4.1.1.21)): 12 of 16 genomes (Shewmr4_2975, Shewmr7_3057, Shewana3_3155, SO3554, Sden_1224, Sputcn32_1041, Sbal_1036, Sama_1064, Sputw3181_3124, Swoo_3321, Ssed_1333, Shal_1245)
- omp35 (outer membrane porin): 12 of 16 genomes (Shewmr4_3228, Shewmr7_0761, Shewana3_0733, SO3896, swp_4514, Sfri_0503, Shew_3260, Sbal_3570, Swoo_4152, Spea_0589, Ssed_4009, Shal_0676)
- SO4134 (Protein of unknown function DUF465): 12 of 16 genomes (Shewmr4_3506, Shewmr7_0446, Shewana3_3681, SO4134, swp_4703, Sfri_3404, Sputcn32_0542, Sbal_3853, Sama_0411, Sputw3181_3630, Spea_0459, Shal_0534)
- sodB (superoxide dismutase [Fe] (EC 1.15.1.1)): 12 of 16 genomes (Shewmr4_1572, Shewmr7_1647, Shewana3_1639, SO2881, Sden_1639, Sfri_1747, Sputcn32_1687, Shew_1834, Sbal_1782, Sama_1920, Sputw3181_2338, Shal_2336)
- SO0941 (hypothetical protein): 11 of 16 genomes (Shewmr4_0784, Shewmr7_3239, SO0941, swp_4009, Sfri_3631, Shew_0761, Sbal_0834, Swoo_0886, Spea_3439, Ssed_0884, Shal_3520)
- tsx (nucleoside-specific channel-forming protein, Tsx): 11 of 16 genomes (Shewmr4_1036, Shewmr7_1101, Shewana3_1040, Sden_1024, Sfri_1001, Sputcn32_2823, Shew_2816, Sbal_3228, Sputw3181_1188, Swoo_3550, Ssed_3379)
- mshH (MSHA biogenesis protein MshH, GGDEF:EAL domain protein): 11 of 16 genomes (Shewmr4_3491, Shewmr7_0461, Shewana3_3668, SO4116, Sden_3352, Sfri_3756, Sputcn32_0555, Sputw3181_3617, Swoo_4422, Spea_3773, Shal_3858)
- mshI (MSHA biogenesis protein MshI): 11 of 16 genomes (Shewmr4_3490, Shewmr7_0462, Shewana3_3667, SO4114.2, Sden_3351, Sfri_3755, Sputcn32_0556, Sputw3181_3616, Swoo_4421, Spea_3772, Shal_3857)
- SO3553 (putative sulfate permease): 11 of 16 genomes (Shewmr4_2974, Shewmr7_3056, Shewana3_3154, SO3553, Sfri_3674, Sputcn32_1042, Sbal_1037, Sama_1067, Sputw3181_3123, Swoo_3320, Ssed_1334)
- gloA (lactoylglutathione lyase (EC 4.4.1.5)): 11 of 16 genomes (Shewmr4_2107, Shewmr7_1867, Shewana3_2232, Sfri_2179, Sputcn32_2101, Sbal_2269, Sama_1837, Sputw3181_1911, Swoo_2563, Ssed_2709, Shal_1924)
- SO3120 (oxidoreductase, Gfo/Idh/MocA family): 11 of 16 genomes (Shewmr4_1375, Shewmr7_1440, Shewana3_1428, SO3120, swp_1670, Sputcn32_2490, Sbal_2793, Sputw3181_1518, Swoo_1749, Spea_1465, Shal_1548)
- Sputcn32_0539 (mechanosensitive ion channel): 11 of 16 genomes (Shewmr4_3509, Shewmr7_0443, Shewana3_3684, Sputcn32_0539, Shew_3394, Sbal_3856, Sputw3181_3633, Swoo_4512, Spea_0457, Ssed_0457, Shal_0532)
- SO4606 (cytochrome c oxidase polypeptide II (EC 1.9.3.1)): 11 of 16 genomes (Shewmr4_3791, Shewmr7_3864, Shewana3_3991, SO4606, Sden_3517, Sfri_0258, Sputcn32_3782, Shew_0125, Sbal_0154, Sama_3483, Sputw3181_0133)
- SO4607 (cytochrome c oxidase polypeptide I (EC 1.9.3.1)): 11 of 16 genomes (Shewmr4_3792, Shewmr7_3865, Shewana3_3992, SO4607, Sden_3518, Sfri_0257, Sputcn32_3783, Shew_0124, Sbal_0153, Sama_3484, Sputw3181_0132)
- coxG (cytochrome oxidase biogenesis protein Cox11-CtaG, copper delivery to Cox1): 11 of 16 genomes (Shewmr4_3793, Shewmr7_3866, Shewana3_3993, SO4608, Sden_3519, Sfri_0256, Sputcn32_3784, Shew_0123, Sbal_0152, Sama_3485, Sputw3181_0131)
- SO4609 (cytochrome c oxidase polypeptide III (EC 1.9.3.1)): 11 of 16 genomes (Shewmr4_3794, Shewmr7_3867, Shewana3_3994, SO4609, Sden_3520, Sfri_0255, Sputcn32_3785, Shew_0122, Sbal_0151, Sama_3486, Sputw3181_0130)
- fadB (enoyl-CoA hydratase (EC 4.2.1.17) / delta(3)-cis-delta(2)-trans-enoyl-CoA isomerase (EC 5.3.3.8) / 3-hydroxyacyl-CoA dehydrogenase (EC 1.1.1.35) / 3-hydroxybutyryl-CoA epimerase (EC 5.1.2.3)): 11 of 16 genomes (Shewmr4_0018, Shewmr7_0016, Shewana3_0024, SO0021, swp_0035, Sputcn32_0013, Sbal_0021, Sama_0032, Sputw3181_0013, Spea_0018, Shal_0016)
- fadA (3-ketoacyl-CoA thiolase (EC 2.3.1.16) @ acetyl-CoA acetyltransferase (EC 2.3.1.9)): 11 of 16 genomes (Shewmr4_0017, Shewmr7_0015, Shewana3_0023, SO0020, swp_0034, Sputcn32_0012, Sbal_0020, Sama_0031, Sputw3181_0012, Spea_0017, Shal_0015)
- mtrD (periplasmic decaheme cytochrome c, MtrD): 11 of 16 genomes (Shewmr4_2506, Shewmr7_2574, Shewana3_2672, SO1782, swp_3272, Shew_2519, Sbal_1593, Sama_1213, Spea_2692, Ssed_1530, Shal_2778)
- mtrE (outer membrane protein, MtrE): 11 of 16 genomes (Shewmr4_2507, Shewmr7_2575, Shewana3_2673, SO1781, swp_3273, Shew_2520, Sbal_1592, Sama_1212, Spea_2693, Ssed_1529, Shal_2779)
- omcA (surface localized decaheme cytochrome c lipoprotein, OmcA): 11 of 16 genomes (Shewmr4_2509, Shewmr7_2577, Shewana3_2675, SO1779, swp_3275, Shew_2522, Sbal_1590, Sama_1210, Spea_2695, Ssed_1527, Shal_2781)
- kefA (mechanosensitive ion channel): 11 of 16 genomes (Shewmr4_3509, Shewmr7_0443, Shewana3_3684, Sputcn32_0539, Shew_3394, Sbal_3856, Sputw3181_3633, Swoo_4512, Spea_0457, Ssed_0457, Shal_0532)
- lpdA (Dihydrolipoamide dehydrogenase (EC 1.8.1.4)): 11 of 16 genomes (Shewmr4_0430, Shewmr7_3597, Shewana3_0428, SO0426, swp_4749, Sfri_3775, Sputcn32_3415, Sbal_3911, Sputw3181_0528, Spea_0421, Shal_0478)
- mccA (cytochrome c, putative): 11 of 16 genomes (Shewmr4_0488, Shewmr7_3542, Shewana3_0489, SO0479, swp_4657, Sputcn32_3364, Sputw3181_0577, Swoo_4456, Spea_0503, Ssed_0493, Shal_0551)
- pepQ (Xaa-Pro dipeptidase PepQ (EC 3.4.13.9)): 11 of 16 genomes (Shewmr4_0019, Shewmr7_0017, Shewana3_0025, SO0022, Sputcn32_0014, Sbal_0022, Sama_0033, Sputw3181_0014, Spea_0019, Ssed_0024, Shal_0017)
- SO0023 (FIG000605: protein co-occurring with transport systems (COG1739)): 11 of 16 genomes (Shewmr4_0020, Shewmr7_0018, Shewana3_0026, SO0023, Sputcn32_0015, Sbal_0023, Sama_0034, Sputw3181_0015, Spea_0020, Ssed_0025, Shal_0018)
- trkH-1 (potassium uptake protein TrkH): 11 of 16 genomes (Shewmr4_0021, Shewmr7_0019, Shewana3_0027, SO0024, Sputcn32_0016, Sbal_0024, Sama_0035, Sputw3181_0016, Spea_0021, Ssed_0026, Shal_0019)
- lldP (L-lactate permease): 11 of 16 genomes (Shewmr4_2734, Shewmr7_2807, Shewana3_2904, SO1522, Sfri_2793, Sputcn32_1272, Shew_3135, Sbal_1354, Sputw3181_2834, Spea_2994, Shal_3083)
- dldD (D-lactate dehydrogenase, Fe-S protein, FAD/FMN-containing): 11 of 16 genomes (Shewmr4_2735, Shewmr7_2808, Shewana3_2905, SO1521, Sfri_2794, Sputcn32_1271, Shew_3136, Sbal_1353, Sputw3181_2835, Spea_2995, Shal_3084)
- cymA (membrane anchored tetraheme cytochrome c, CymA): 11 of 16 genomes (Shewmr4_3777, Shewmr7_3850, Shewana3_3977, SO4591, swp_4806, Sfri_0272, Sputcn32_0286, Shew_3540, Sputw3181_3916, Swoo_0195, Ssed_0216)
- sdhC (Succinate dehydrogenase cytochrome b-556 subunit): 11 of 16 genomes (swp_2955, Sden_2187, Sfri_2347, Sputcn32_2273, Sbal_2519, Sama_1423, Sputw3181_1735, Swoo_1833, Spea_1784, Ssed_2818, Shal_2493)
- SO1927.1 (Succinate dehydrogenase hydrophobic membrane anchor protein): 11 of 16 genomes (swp_2953, Sden_2186, Sfri_2346, Sputcn32_2272, Sbal_2518, Sama_1424, Sputw3181_1736, Swoo_1834, Spea_1785, Ssed_2817, Shal_2492)
- sdhA (succinate dehydrogenase flavoprotein subunit (EC 1.3.99.1)): 11 of 16 genomes (swp_2952, Sden_2185, Sfri_2345, Sputcn32_2271, Sbal_2517, Sama_1425, Sputw3181_1737, Swoo_1835, Spea_1786, Ssed_2816, Shal_2491)
- sdhB (succinate dehydrogenase iron-sulfur protein (EC 1.3.99.1)): 11 of 16 genomes (swp_2950, Sden_2184, Sfri_2344, Sputcn32_2270, Sbal_2516, Sama_1426, Sputw3181_1738, Swoo_1836, Spea_1787, Ssed_2815, Shal_2490)
- sucA (2-oxoglutarate dehydrogenase E1 component (EC 1.2.4.2)): 11 of 16 genomes (swp_2949, Sden_2183, Sfri_2343, Sputcn32_2269, Sbal_2515, Sama_1427, Sputw3181_1739, Swoo_1837, Spea_1788, Ssed_2814, Shal_2489)
- sucB (dihydrolipoamide succinyltransferase component (E2) of 2-oxoglutarate dehydrogenase complex (EC 2.3.1.61)): 11 of 16 genomes (swp_2948, Sden_2182, Sfri_2342, Sputcn32_2268, Sbal_2514, Sama_1428, Sputw3181_1740, Swoo_1838, Spea_1789, Ssed_2813, Shal_2488)
- sucC (succinyl-CoA ligase [ADP-forming] beta chain (EC 6.2.1.5)): 11 of 16 genomes (swp_2947, Sden_2181, Sfri_2341, Sputcn32_2267, Sbal_2513, Sama_1429, Sputw3181_1741, Swoo_1839, Spea_1790, Ssed_2812, Shal_2487)
- sucD (succinyl-CoA ligase [ADP-forming] alpha chain (EC 6.2.1.5)): 11 of 16 genomes (swp_2946, Sden_2180, Sfri_2340, Sputcn32_2266, Sbal_2512, Sama_1430, Sputw3181_1742, Swoo_1840, Spea_1791, Ssed_2811, Shal_2486)
- SO1328 (transcriptional regulator, LysR family): 10 of 16 genomes (Shewmr4_2868, Shewmr7_2950, Shewana3_3046, SO1328, Sputcn32_1139, Shew_1035, Sputw3181_3025, Swoo_1224, Spea_1016, Shal_1064)
- napG (ferredoxin-type protein NapG (periplasmic nitrate reductase)): 10 of 16 genomes (Shewmr4_0703, Shewmr7_3319, Shewana3_3431, SO0847, Sputcn32_3149, Shew_3207, Sputw3181_0794, Spea_0622, Ssed_3958, Shal_0714)
- napH (polyferredoxin NapH (periplasmic nitrate reductase)): 10 of 16 genomes (Shewmr4_0702, Shewmr7_3320, Shewana3_3432, SO0846, Sputcn32_3150, Shew_3208, Sputw3181_0793, Spea_0621, Ssed_3959, Shal_0713)
- SO4138 (hypothetical protein): 10 of 16 genomes (Shewmr4_3508, Shewmr7_0444, Shewana3_3683, SO4138, Sputcn32_0540, Shew_3393, Sbal_3855, Sputw3181_3632, Spea_0458, Shal_0533)
- menD (2-succinyl-5-enolpyruvyl-6-hydroxy-3-cyclohexene-1-carboxylic-acid synthase (EC 2.2.1.9)): 10 of 16 genomes (Shewmr4_3767, Shewmr7_3840, Shewana3_3965, swp_4792, Sputcn32_0310, Sbal_0178, Sputw3181_3898, Spea_3971, Ssed_0226, Shal_0297)
- SO4574 (2-succinyl-6-hydroxy-2,4-cyclohexadiene-1-carboxylate synthase (EC 4.2.99.20)): 10 of 16 genomes (Shewmr4_3768, Shewmr7_3841, Shewana3_3966, swp_4793, Sputcn32_0309, Sbal_0177, Sputw3181_3899, Spea_3972, Ssed_0225, Shal_0296)
- menC (O-succinylbenzoate-CoA synthase (EC 4.2.1.-)): 10 of 16 genomes (Shewmr4_3769, Shewmr7_3842, Shewana3_3967, swp_4795, Sputcn32_0308, Sbal_0176, Sputw3181_3900, Spea_3973, Ssed_0224, Shal_0295)
- SO4576 (O-succinylbenzoic acid--CoA ligase (EC 6.2.1.26)): 10 of 16 genomes (Shewmr4_3770, Shewmr7_3843, Shewana3_3968, swp_4796, Sputcn32_0307, Sbal_0175, Sputw3181_3901, Spea_3974, Ssed_0223, Shal_0294)
- SO4131 (nucleoside-binding outer membrane protein): 10 of 16 genomes (Shewmr4_3504, Shewmr7_0448, Shewana3_3679, SO4131, Sden_3073, Sfri_3402, Sputcn32_0544, Shew_3389, Sbal_3851, Sputw3181_3628)
- SO4232 (long-chain fatty acid transport protein): 10 of 16 genomes (Shewmr4_3584, Shewmr7_0372, Shewana3_3757, SO4232, Sfri_3816, Sputcn32_0475, Sbal_0390, Sputw3181_0378, Spea_3824, Shal_0442)
- purK (phosphoribosylaminoimidazole carboxylase ATPase subunit (EC 4.1.1.21)): 10 of 16 genomes (Shewmr4_2976, Shewmr7_3058, Shewana3_3156, SO3555, Sden_1223, Sputcn32_1040, Sbal_1035, Sama_1063, Sputw3181_3125, Swoo_3322)
- purT (phosphoribosylglycinamide formyltransferase 2 (EC 2.1.2.-)): 10 of 16 genomes (Shewmr4_3020, Shewmr7_3101, Shewana3_3197, SO3613, swp_4077, Sputcn32_1001, Sputw3181_3164, Spea_0871, Ssed_0973, Shal_0924)
- SO3551 (RNA polymerase sigma-70 factor, ECF subfamily): 10 of 16 genomes (Shewmr4_2972, Shewmr7_3054, Shewana3_3152, SO3551, Sputcn32_1044, Sbal_1039, Sama_1068, Sputw3181_3121, Ssed_1335, Shal_1246)
- SO4142 (cytochrome c family protein): 10 of 16 genomes (Shewmr4_3511, Shewmr7_0441, Shewana3_3688, SO4142, swp_4577, Sfri_3554, Shew_0516, Sama_3178, Ssed_4058, Shal_0616)
- SO4143 (hypothetical protein): 10 of 16 genomes (Shewmr4_3512, Shewmr7_0440, Shewana3_3689, SO4143, swp_4578, Sfri_3555, Shew_0515, Sama_3179, Ssed_4059, Shal_0615)
- SO4144 (octaheme tetrathionate reductase): 10 of 16 genomes (Shewmr4_3513, Shewmr7_0439, Shewana3_3690, SO4144, swp_4579, Sfri_3556, Shew_0514, Sama_3180, Ssed_4060, Shal_0614)
- Spea_1673 (hypothetical protein): 10 of 16 genomes (swp_1953, Sfri_2472, Sputcn32_2377, Shew_2389, Sama_1499, Sputw3181_1632, Swoo_2882, Spea_1673, Ssed_1709, Shal_2591)
- bfd (bacterioferritin-associated ferredoxin): 9 of 16 genomes (Shewmr4_0582, Shewmr7_3448, Shewana3_0581, Sfri_3324, Sputcn32_3295, Sbal_0542, Sama_3040, Sputw3181_0646, Spea_3555)
- SO3588 (gpr1/fun34/yaaH family protein): 9 of 16 genomes (Shewmr4_3002, Shewmr7_3083, Shewana3_3180, Sfri_3630, Sputcn32_1014, Shew_0904, Sputw3181_3151, Swoo_1050, Spea_0890)
- sfcA (NAD-dependent malic enzyme (EC 1.1.1.38)): 9 of 16 genomes (Shewmr4_3188, Shewmr7_0778, Shewana3_0750, SO3855, Sfri_0833, Sputcn32_0784, Sbal_0676, Sputw3181_3391, Ssed_3518)
- SO1064 (FOG: WD40 repeat): 9 of 16 genomes (Shewmr4_3035, Shewmr7_0939, Shewana3_0902, SO1064, Sden_2910, Sputcn32_3011, Sputw3181_0938, Swoo_0967, Ssed_0917)
- slyX (protein SlyX): 9 of 16 genomes (Shewmr4_3036, Shewmr7_0938, Shewana3_0901, SO1063, Sden_2911, Sputcn32_3012, Sputw3181_0937, Swoo_0966, Ssed_0916)
- SO1061 (TPR domain protein): 9 of 16 genomes (Shewmr4_3038, Shewmr7_0936, Shewana3_0899, SO1061, Sden_2913, Sputcn32_3014, Sputw3181_0935, Swoo_0965, Ssed_0915)
- spaP (Putative lipoprotein): 9 of 16 genomes (Shewmr4_3039, Shewmr7_0935, Shewana3_0898, SO1060, Sden_2914, Sputcn32_3015, Sputw3181_0934, Swoo_0964, Ssed_0914)
- SO4743 (ferrichrome-iron receptor): 9 of 16 genomes (Shewmr4_3922, Shewmr7_4014, SO4743, swp_5150, Sfri_4042, Sputcn32_3953, Sputw3181_4050, Swoo_4894, Shal_4287)
- deoR (transcriptional regulator of glmS gene, DeoR family): 9 of 16 genomes (Shewmr4_3921, Shewmr7_4013, SO4742, swp_5149, Sfri_4041, Sputcn32_3952, Sputw3181_4049, Swoo_4893, Shal_4286)
- glmS (glucosamine--fructose-6-phosphate aminotransferase [isomerizing] (EC 2.6.1.16)): 9 of 16 genomes (Shewmr4_3920, Shewmr7_4012, SO4741, swp_5148, Sfri_4040, Sputcn32_3951, Sputw3181_4048, Swoo_4892, Shal_4285)
- SO3556 (cyclic nucleotide phosphodiesterase, putative): 9 of 16 genomes (Shewmr4_2977, Shewmr7_3059, Shewana3_3157, SO3556, Sden_1222, Sputcn32_1039, Sbal_1034, Sama_1062, Sputw3181_3126)
- SO3406 (FIG024006: iron uptake protein): 9 of 16 genomes (Shewmr4_1148, Shewmr7_1219, Shewana3_1149, SO3406, Sputcn32_2727, Sputw3181_1285, Swoo_3307, Spea_1223, Shal_1257)
- SO3407 (FIG138928: iron-regulated membrane protein): 9 of 16 genomes (Shewmr4_1147, Shewmr7_1218, Shewana3_1148, SO3407, Sputcn32_2728, Sputw3181_1284, Swoo_3308, Spea_1222, Shal_1256)
- SO3408 (FIG016502: iron uptake protein): 9 of 16 genomes (Shewmr4_1146, Shewmr7_1217, Shewana3_1147, SO3408, Sputcn32_2729, Sputw3181_1283, Swoo_3309, Spea_1221, Shal_1255)
- yfiA-1 (ribosomal subunit interface protein): 9 of 16 genomes (Shewmr4_1150, Shewmr7_1221, Shewana3_1151, SO3403, swp_3408, Sputcn32_2725, Sbal_1239, Sputw3181_1287, Shal_1258)
- SO0355 (long-chain-fatty-acid--CoA ligase (EC 6.2.1.3)): 9 of 16 genomes (SO0355, swp_0315, Sfri_0361, Sputcn32_3634, Sbal_0351, Sputw3181_3774, Spea_3882, Ssed_0331, Shal_0387)
- SO0354 (inner membrane protein YrbG, predicted calcium/sodium:proton antiporter): 9 of 16 genomes (SO0354, swp_0314, Sfri_0360, Sputcn32_3635, Sbal_0350, Sputw3181_3775, Spea_3883, Ssed_0330, Shal_0386)
- SO3683 (aldehyde dehydrogenase (EC 1.2.1.3); probable coniferyl aldehyde dehydrogenase (EC 1.2.1.68)): 9 of 16 genomes (swp_1052, Sfri_0937, Sputcn32_2982, Shew_3103, Sbal_3332, Sama_2855, Sputw3181_0965, Spea_3357, Shal_3429)
- SO3684 (transcriptional regulator, TetR family): 9 of 16 genomes (swp_1051, Sfri_0936, Sputcn32_2983, Shew_3104, Sbal_3333, Sama_2856, Sputw3181_0964, Spea_3358, Shal_3430)
- yceI (hypothetical protein): 8 of 16 genomes (Shewmr4_1561, Shewmr7_1636, Shewana3_1628, swp_3020, Sputcn32_1651, Sbal_1772, Sputw3181_2375, Spea_2476)
- SO2891 (type IIA topoisomerase, B subunit): 8 of 16 genomes (Shewmr4_1562, Shewmr7_1637, Shewana3_1629, swp_3019, Sputcn32_1652, Sbal_1773, Sputw3181_2374, Spea_2475)
- yhgI (NfuA Fe-S protein maturation): 8 of 16 genomes (Shewmr4_3804, Shewmr7_3880, Shewana3_4003, SO4619, swp_4841, Sputcn32_3794, Sbal_0142, Sputw3181_0119)
- rplY (LSU ribosomal protein L25p): 8 of 16 genomes (Shewmr4_1834, Shewmr7_2143, Shewana3_1892, SO2112, Sputcn32_1895, Sbal_1901, Sama_1614, Sputw3181_2113)

Biological process: Carbon catabolism
Effector: Cyclic 3',5'-AMP
Regulator family: CRP
